Reaction: Tags-Chylomicron-Pool (MNXM1089020) [side 1] = Tags-Chylomicron-Pool (MNXM1089020) [side 2]
Mass and charge balanced. Transport between compartments.
Compounds:
- Tags-Chylomicron-Pool (MNXM1089020; biggM:M02956), C6H5O6*3, charge 0, SMILES [*]C(=O)OCC(COC([*])=O)OC([*])=O

The same reaction in each source database:
- BiGG: Tags-Chylomicron-Pool [model boundary] = Tags-Chylomicron-Pool [extracellular]

Names: EX M02956

Source identifiers: BiGG EX_M02956_e
MetaNetX MNXR156630
